Curated chemical-gene interactions, Comparative Toxicogenomics Database
Organism: Rattus norvegicus

The compound results in increased expression of mRNA:
- Il5 (PMID 11399795)

Interactions in context:
- Tetrachlorodibenzodioxin inhibits the reaction [the compound results in increased expression of IL5 mRNA] (PMID 11399795)

Compound: Antigens, Dermatophagoides (MeSH D039741)
